# Aspoxicillin (JAN/INN)
KEGG drug D07469
Also called: ASPC; Doyle (TN)

[Properties]
Formula: C21H27N5O7S
Exact mass: 493.1631
Mol weight: 493.54

[Efficacy]
Antibacterial, Cell wall biosynthesis inhibitor

[Targets]
penicillin binding protein

[Pathways of the targets]
Peptidoglycan biosynthesis (ko00550)

[Class]
Antibacterial
DG01710  beta-Lactam antibiotic
DG01713  Penicillin skeleton group
DG01480  Penicillin
DG01780  Extended spectrum penicillin

[Classification]
Anatomical Therapeutic Chemical (ATC) classification > J ANTIINFECTIVES FOR SYSTEMIC USE > J01 ANTIBACTERIALS FOR SYSTEMIC USE > J01C BETA-LACTAM ANTIBACTERIALS, PENICILLINS > J01CA Penicillins with extended spectrum > J01CA19 Aspoxicillin
Drug groups > Antibacterial > DG01710  beta-Lactam antibiotic > DG01713  Penicillin skeleton group > DG01480  Penicillin > DG00533  Aspoxicillin
Drug groups > Antibacterial > DG01780  Extended spectrum penicillin > DG00533  Aspoxicillin
Antimicrobials > Antibacterials > Cell wall biosynthesis inhibitor, beta-lactam > Extended spectrum penicillin

[Comment]
Same as: C13269
ATC code: J01CA19
Chemical structure group: DG00533

[Cross-references]
CAS: 63358-49-6
PubChem: 51091797
ChEBI: 31240
LigandBox: D07469
NIKKAJI: J23.682I
